A lipid-related gene of Homo sapiens (LIPID MAPS Proteome Database).

Summary: This gene is a member of the apolipoprotein L gene family. The encoded protein is found in the cytoplasm, where it may affect the movement of lipids or allow the binding of lipids to organelles. Two transcript variants encoding the same protein have been found for this gene. [provided by RefSeq, Jul 2008]
Function: May affect the movement of lipids in the cytoplasm or allow the binding of lipids to organelles.
Similarity: Belongs to the apolipoprotein L family.
Subcellular Location: Cytoplasm .
Tissue Specificity: Widely expressed; the highest levels are found in lung, thymus, pancreas, placenta, adult brain and prostate; also detected in spleen, liver, kidney, colon, small intestine, uterus, spinal cord, adrenal gland, salivary gland, trachea, mammary gland, skeletal muscle, testis and fetal brain and liver.
GO function: high-density lipoprotein particle binding (NAS); lipid binding (NAS); receptor binding (NAS)
GO process: acute-phase response (NAS); cholesterol metabolic process (NAS); lipid metabolic process (NAS); lipid transport (NAS); lipoprotein metabolic process (IEA); maternal process involved in female pregnancy (NAS); multicellular organismal development (NAS)
GO component: endoplasmic reticulum membrane (NAS); extracellular region (IEA); membrane (IDA)
Domains: Apolipoprotein L

This is APOL2, apolipoprotein L, 2 (Homo sapiens).